Organism: Homo sapiens
Source: DisGeNet, disease

Members (5):
- ADORA1, CASP3, EDN1, EDNRB, NOS2

Category: Subarachnoid Hemorrhage, Aneurysmal